Pathway figure: Genes and biological processes shared in Parkinson’s disease (PD) and cancer
Paper: Chronic Inflammation Links Cancer and Parkinson’s Disease. Zhiming Li, et al. Front Aging Neurosci. 2016;8:126. PMC4891345, F1
Text mining of the figure suggests these Homo sapiens genes: PTEN, PINK1, LRRK2, SNCA, MT-CO2, MTOR

Caption: Genes and biological processes shared in Parkinson’s disease (PD) and cancer. Overlapping biological processes of PD and cancer mainly include the following: (a) misfolding and degradation of proteins, (b) mitochondrial damage and oxidative stress response, (c) chronic inflammation, (d) cell cycle control and DNA repair, and (e) PI3K/AKT/mTOR pathway regulation. The α-synuclein polymer attributed to SNCA multiplication is the main component of Lewy bodies (LBs). SNCA mutations alter the normal function of α-synuclein, which induces the PI3K/AKT/mTOR pathway and promotes cell proliferation. Under the cascade of phosphorylating AKT, mTOR is activated by PINK1 and LRRK2. PARK2 and UCH-L1 mutations disrupt the degradation function of the ubiquitin proteasome system (UPS), leading to the misfolding and aggregation of α-synuclein, cyclin E, and p53. PINK1 and DJ-1 mutations result in the overproduction of free radicals and oxidative stress in the mitochondria, which causes neuron defects and stimulates cell proliferation. COX2 and CARD15 mutations activate the NF-κB pathway and induce chronic inflammation, leading to a wide range of genetic mutations and abnormal cellular signaling. The different cellular backgrounds of cancer cells and neurons (mitotic vs. post-mitotic cells) bring completely distinct reactions to external stimuli and internal changes: some undergo cell proliferation, and others neuron death. The final result is two serious diseases: cancer and PD.
